# Malignant neoplasm of endometrium
Organism: Homo sapiens
Source: DisGeNet, disease

Members (18):
ATR, AXIN1, CTNNB1, CUX1, EGFR, FBXW7, FGFR2, MAX, MLH1, MSH2, MSH6, PIK3R2, PMS1, PMS2, POLE, PTEN, RAD21, SPOP